buprofezin
Homo sapiens, Comparative Toxicogenomics Database, MeSH C083997

Buprofezin results in increased expression of mRNA:
- AEN, AIFM1, AIFM3, AMBRA1, ATG10, ATG12, ATG16, ATG5, ATG7, BOK (PMID 36287832)

Buprofezin results in decreased expression of mRNA:
- ATP2B4, BCL2, CAAP1, TRIAP1 (PMID 36287832)

Buprofezin results in increased activity of protein:
- CASP3, CASP9 (PMID 36287832)
- NR1I3 (PMID 28927721)
- RARA (PMID 20143881)

Buprofezin results in increased expression of protein:
- BAX, BECN1 (PMID 36287832)

Buprofezin results in decreased expression of protein:
- BCL2, SQSTM1 (PMID 36287832)

Buprofezin results in increased localization of protein:
- CYCT (PMID 36287832)

Interactions in context:
- buprofezin results in increased lipidation of and results in increased localization of MAP1LC3B protein (PMID 36287832)

Effects on cell and tissue processes:
- buprofezin results in decreased cellular calcium ion homeostasis, in A549 Cells (PMID 36287832)
- buprofezin results in increased cellular response to DNA damage stimulus, in Spleen, Lymphocytes, Cell Line (PMID 19591892)
- buprofezin results in increased negative regulation of membrane potential, in A549 Cells (PMID 36287832)
- buprofezin results in increased positive regulation of apoptotic process, in A549 Cells (PMID 36287832)
- buprofezin results in increased positive regulation of autophagosome assembly, in A549 Cells (PMID 36287832)
- buprofezin results in increased positive regulation of reactive oxygen species biosynthetic process, in A549 Cells (PMID 36287832)
